FBXO32 (F-box protein 32)
Signalling relations curated in SPIKE. Organism: Homo sapiens.

- Interacts with: EIF3F [PMID 18354498]; SKP1 (IP) [PMID 16189514]